Pathway: L-isoleucine biosynthesis
Organism: Salmonella paratyphi B (strain ATCC BAA-1250 / SPB7)

Class: Amino-acid biosynthesis

Sub-pathway: L-isoleucine from 2-oxobutanoate
Step 2 of 4: Ketol-acid reductoisomerase (NADP(+)), gene ilvC (SPAB_04854), UniProt A9MXE7, EC 1.1.1.86
  (2R)-2,3-dihydroxy-3-methylbutanoate + NADP(+) = (2S)-2-acetolactate + NADPH + H(+) [RHEA:22068]
  (2R,3R)-2,3-dihydroxy-3-methylpentanoate + NADP(+) = (S)-2-ethyl-2-hydroxy-3-oxobutanoate + NADPH + H(+) [RHEA:13493]
  Cofactors: Mg(2+)
  Function: Involved in the biosynthesis of branched-chain amino acids (BCAA). Catalyzes an alkyl-migration followed by a ketol-acid reduction of (S)-2-acetolactate (S2AL) to yield (R)-2,3-dihydroxy-isovalerate. In the isomerase reaction, S2AL is rearranged via a Mg-dependent methyl migration to produce 3-hydroxy-3-methyl-2-ketobutyrate (HMKB). In the reductase reaction, this 2-ketoacid undergoes a metal-dependent reduction by NADPH to yield (R)-2,3-dihydroxy-isovalerate.
  Evidence for the pathway: by sequence model
Step 3 of 4: Dihydroxy-acid dehydratase, gene ilvD (SPAB_04849), UniProt A9MXE2, EC 4.2.1.9
  (2R)-2,3-dihydroxy-3-methylbutanoate => 3-methyl-2-oxobutanoate + H2O [RHEA:24809]
  (2R,3R)-2,3-dihydroxy-3-methylpentanoate => (S)-3-methyl-2-oxopentanoate + H2O [RHEA:27694]
  Cofactors: [2Fe-2S] cluster, Mg(2+)
  Function: Functions in the biosynthesis of branched-chain amino acids. Catalyzes the dehydration of (2R,3R)-2,3-dihydroxy-3-methylpentanoate (2,3-dihydroxy-3-methylvalerate) into 2-oxo-3-methylpentanoate (2-oxo-3-methylvalerate) and of (2R)-2,3-dihydroxy-3-methylbutanoate (2,3-dihydroxyisovalerate) into 2-oxo-3-methylbutanoate (2-oxoisovalerate), the penultimate precursor to L-isoleucine and L-valine, respectively.
  Evidence for the pathway: by sequence model
